EC 3.4.24.11: neprilysin (BRENDA) (part 5 of 9)
Reaction: preferential cleavage of polypeptides between hydrophobic residues, particularly with Phe or Tyr at P1'

Ki:
- 0.0000008 mM for phosphoramidon (pH and temperature not specified in the publication); Homo sapiens [Ul-Haq 2016]
- 0.000003 mM for omapatrilat (pH and temperature not specified in the publication); Homo sapiens [Ul-Haq 2016]
- 0.000004 mM for thiorphan; Homo sapiens [Oefner 2007]
- 0.001 mM for Insulin B chain (pH 6.5, 37°C, mutant NEPF563V); Homo sapiens [Sexton 2012]
- 0.0012 mM for Insulin B chain (pH 6.5, 37°C, mutant NEPF563M); Homo sapiens [Sexton 2012]
- 0.0015 mM for Insulin B chain (pH 6.5, 37°C, mutant NEPF563L); Homo sapiens [Sexton 2012]
- 0.0019 mM for Insulin B chain (pH 6.5, 37°C, wild-type enzyme); Homo sapiens [Sexton 2012]
- 0.00191 mM for thiorphan; Homo sapiens [Moro 2007]
- 0.0025 mM for Insulin B chain (pH 6.5, 37°C, mutant NEPF563I); Homo sapiens [Sexton 2012]
- 0.022 mM for Met5-enkephalin (hydrolysis of Leu5-enkephalin); Homo sapiens [Skidgel 2004]
- 0.036 mM for angiotensin I (hydrolysis of Leu5-enkephalin); Homo sapiens [Skidgel 2004]
- 0.039 mM for neurotensin (hydrolysis of Leu5-enkephalin); Homo sapiens [Skidgel 2004]
- 0.162 mM for bradykinin (hydrolysis of Leu5-enkephalin); Homo sapiens [Skidgel 2004]
- 0.19 mM for Substance P (hydrolysis of Leu5-enkephalin); Homo sapiens [Skidgel 2004]
- 0.44 mM for Tat peptide 5118 (neprilysin + 20 microg/ml peptide 5118); Homo sapiens [Daily 2006]
- 1.08 mM for Tat peptide 5118 (preincubated neprilysin with 20 microg/ml peptide 5118 and then diluted 10fold into the assay); Homo sapiens [Daily 2006]
- 1.13 mM for Tat peptide 5118 (neprilysin + 0.2 microg/ml peptide 5118); Homo sapiens [Daily 2006]
- 1.24 mM for Tat peptide 5118 (neprilysin inhibition by Tat peptide 5118); Homo sapiens [Daily 2006]

IC50:
- 0.000000009 mM for (2S)-2-[(1-[[3-(4-chlorophenyl)propyl]carbamoyl]cyclopentyl)methyl]-4-methoxybutanoic acid; Canis lupus familiaris [Pryde 2007]
- 0.0000002 mM for (2S)-2-[(1-[[3-(4-fluorophenyl)propyl]carbamoyl]cyclopentyl)methyl]-4-methoxybutanoic acid; Canis lupus familiaris [Pryde 2007]
- 0.0000002 mM for 2-[1-[3-(4-chloro-phenyl)-propylcarbamoyl]-cyclopentylmethyl]-4-methoxy-butyric acid tert-butyl ester; Canis lupus familiaris [Pryde 2007]
- 0.0000002 mM for 4-methoxy-2-[1-[3-(4-methoxy-phenyl)-propylcarbamoyl]-cyclopentylmethyl]-butyric acid tert-butyl ester; Canis lupus familiaris [Pryde 2007]
- 0.0000003 mM for (2R)-2-[(1-[[(1S)-1-carboxy-2-(5-phenyl-1,3-oxazol-2-yl)ethyl]carbamoyl]cyclopentyl)methyl]-5-oxopentanoic acid (pH and temperature not specified in the publication); Homo sapiens [Glossop 2011]
- 0.0000003 mM for (2R)-2-[[1-([(1S)-1-carboxy-2-[5-(4-chlorophenyl)-1,3-oxazol-2-yl]ethyl]carbamoyl)cyclopentyl]methyl]-5-oxopentanoic acid (pH and temperature not specified in the publication); Homo sapiens [Glossop 2011]
- 0.0000005 mM for tert-butyl 2-([1-[(5-benzyl-1,3,4-thiadiazol-2-yl)carbamoyl]cyclopentyl]methyl)-4-methoxybutanoate; Canis lupus familiaris [Pryde 2007]
- 0.00000054 mM for (2S)-2-[(1-[[2-(hydroxymethyl)-2,3-dihydro-1H-inden-2-yl]carbamoyl]cyclopentyl)methyl]-4-methoxybutanoic acid; Canis lupus familiaris [Pryde 2007]
- 0.0000006 mM for (2R)-2-[(1-[[(1S)-1-carboxy-2-(5-phenyl-1,3-oxazol-2-yl)ethyl]carbamoyl]cyclopentyl)methyl]pentanoic acid (pH and temperature not specified in the publication); Homo sapiens [Glossop 2011]
- 0.0000006 mM for N-([1-[(2S)-2-carboxy-3-[[N2-(methylsulfonyl)-L-lysyl]amino]propyl]cyclopentyl]carbonyl)-L-tyrosine (pH and temperature not specified in the publication); Homo sapiens [Glossop 2011]
- 0.0000008 mM for (2S)-4-methoxy-2-[(1-[[(1R,2S)-2-(4-methoxyphenyl)cyclopropyl]carbamoyl]cyclopentyl)methyl]butanoic acid; Canis lupus familiaris [Pryde 2007]
- 0.0000008 mM for 2-(1-heptylcarbamoyl-cyclopentylmethyl)-4-methoxy-butyric acid tert-butyl ester; Canis lupus familiaris [Pryde 2007]
- 0.0000008 mM for 4-methoxy-2-[1-[(trans-2-(4-methoxy-phenyl)-cyclopropylcarbamoyl)]-cyclopentylmethyl]-butyric acid tert-butyl ester; Canis lupus familiaris [Pryde 2007]
- 0.000001 mM for 4-methoxy-2-[1-(trans-2-pentyl-cyclopropylcarbamoyl)-cyclopentylmethyl]-butyric acid tert-butyl ester; Canis lupus familiaris [Pryde 2007]
- 0.0000011 mM for 2-[1-(2-hydroxymethyl-indan-2-ylcarbamoyl)-cyclopentylmethyl]-4-methoxy-butyric acid tert-butyl ester; Canis lupus familiaris [Pryde 2007]
- 0.0000013 mM for (2(R,S)-2-sulfanyl-2-benzyl)acetyl-Ala-Pro; Homo sapiens [Zaheer-ul-Haq 2009]
- 0.0000014 mM for (2(R,S)-2-sulfanyl-2-isopropyl)acetyl-Ile-Tyr; Homo sapiens [Zaheer-ul-Haq 2009]
- 0.0000015 mM for 2-[1-[3-(4-fluoro-phenyl)-propylcarbamoyl]-cyclopentylmethyl]-4-methoxy-butyric acid tert-butyl ester; Canis lupus familiaris [Pryde 2007]
- 0.0000017 mM for 2-[1-(4-butyl-pyridin-2-ylcarbamoyl)-cyclopentylmethyl]-4-methoxybutyric acid benzyl ester; Canis lupus familiaris [Pryde 2007]
- 0.0000019 mM for (2R)-2-[(1-[[(1S)-1-carboxy-2-(3-phenyl-1,2,4-oxadiazol-5-yl)ethyl]carbamoyl]cyclopentyl)methyl]-5-oxopentanoic acid (pH and temperature not specified in the publication); Homo sapiens [Glossop 2011]
- 0.000002 mM for (2S)-6-[4-[cyclohexyl(sulfanyl)methyl]phenyl]-4-oxo-5-sulfanyl-2-[4-(thiophen-3-yl)benzyl]hexanoic acid (pH and temperature not specified in the publication); Homo sapiens [Poras 2017]
- 0.000002 mM for 3-[1-[2-(trans-4-chlorophenyl)-cyclopropylcarbamoyl]-cyclopentyl]-2-methoxymethyl-propionic acid tert-butyl ester; Canis lupus familiaris [Pryde 2007]
- 0.0000021 mM for 2-[1-[2-(trans-4-chlorophenyl)-cyclopropylcarbamoyl]-cyclopentylmethyl]-4-methoxy-butyric acid tert-butyl ester; Canis lupus familiaris [Pryde 2007]
- 0.0000022 mM for (2(R,S)-2-sulfanyl-2-benzyl)acetyl-Leu-Tyr; Homo sapiens [Zaheer-ul-Haq 2009]
- 0.0000023 mM for (2(R,S)-2-sulfanyl-2-benzyl)acetyl-Phe-Ala; Homo sapiens [Zaheer-ul-Haq 2009]
- 0.00000237 mM for (2R)-2-([1-[(5-ethyl-1,3,4-thiadiazol-2-yl)carbamoyl]cyclopentyl]methyl)pentanoic acid; Canis lupus familiaris [Pryde 2007]
- 0.0000029 mM for (2(R,S)-2-sulfanyl-2-benzyl)acetyl-Phe-Tyr; Homo sapiens [Zaheer-ul-Haq 2009]
- 0.0000035 mM for 4-methoxy-2-[1-(3-phenyl-propylcarbamoyl)-cyclopentylmethyl]-butyric acid tert-butyl ester; Canis lupus familiaris [Pryde 2007]
- 0.0000035 mM for 4-methoxy-2-[1-[2-(4-methoxy-phenoxy)-ethylcarbamoyl]-cyclopentylmethyl]-butyric acid tert-butyl ester; Canis lupus familiaris [Pryde 2007]
- 0.000004 mM for 4-methoxy-2-[1-[(trans-2-(4-fluorophenyl)-cyclopropylcarbamoyl)]-cyclopentylmethyl]-butyric acid tert-butyl ester; Canis lupus familiaris [Pryde 2007]
- 0.0000042 mM for (2S)-2-(biphenyl-4-ylmethyl)-6-[4-[cyclohexyl(sulfanyl)methyl]phenyl]-4-oxo-5-sulfanylhexanoic acid (pH and temperature not specified in the publication); Homo sapiens [Poras 2017]
- 0.0000046 mM for 6-[4-[cyclohexyl(sulfanyl)methyl]phenyl]-4-oxo-5-sulfanyl-2-[4-(thiophen-3-yl)benzyl]hexanoic acid (pH and temperature not specified in the publication); Homo sapiens [Poras 2017]
- 0.0000048 mM for (2R)-2-[(1-[[(1S)-1-carboxy-2-(4-phenyl-1,3-oxazol-2-yl)ethyl]carbamoyl]cyclopentyl)methyl]-5-oxopentanoic acid (pH and temperature not specified in the publication); Homo sapiens [Glossop 2011]
- 0.000005 mM for (2R)-2-[[1-([(1S)-1-carboxy-2-[5-(4-chlorophenyl)-1,3-oxazol-2-yl]ethyl]carbamoyl)cyclopentyl]methyl]-5-oxopentanoic acid (pH and temperature not specified in the publication); Homo sapiens [Glossop 2011]
- 0.000006 mM for (2R)-2-[(1-[[(1S)-1-carboxy-2-(5-phenyl-1,3,4-oxadiazol-2-yl)ethyl]carbamoyl]cyclopentyl)methyl]-5-oxopentanoic acid (pH and temperature not specified in the publication); Homo sapiens [Glossop 2011]
- 0.000006 mM for 2-[1-(5-ethyl-[1,3,4]thiadiazol-2-ylcarbamoyl)-cyclopentylmethyl]-pentanoic acid; Canis lupus familiaris [Pryde 2007]
- 0.0000065 mM for 2-methoxymethyl-3-[1-(trans-2-phenyl-cyclopropylcarbamoyl)-cyclopentyl]-propionic acid tert-butyl ester; Canis lupus familiaris [Pryde 2007]
- 0.000007 mM for (2R)-2-[(1-[[(1S)-1-carboxy-2-(4-phenyl-1,3-oxazol-2-yl)ethyl]carbamoyl]cyclopentyl)methyl]pentanoic acid (pH and temperature not specified in the publication); Homo sapiens [Glossop 2011]
- 0.000007 mM for N-[2-(4-bromobenzyl)-6-methyl-4-oxo-5-sulfanyloctanoyl]-L-alanine (pH and temperature not specified in the publication); Homo sapiens [Poras 2017]
- 0.0000078 mM for cis-4-[([1-[(2S)-2-carboxy-3-(2-methoxyethoxy)propyl]cyclopentyl]carbonyl)amino]cyclohexanecarboxylic acid (pH and temperature not specified in the publication); Homo sapiens [Glossop 2011]
- 0.000008 mM for N-phenethylphosphonyl-L-leucyl-L-tryptophan (pH not specified in the publication, 37°C); Homo sapiens [Morisaki 2013]
- 0.000009 mM for 2-(biphenyl-4-ylmethyl)-6-[4-[cyclohexyl(sulfanyl)methyl]phenyl]-4-oxo-5-sulfanylhexanoic acid (pH and temperature not specified in the publication); Homo sapiens [Poras 2017]
- 0.00001 mM for 4-methoxy-2-[1-(trans-2-phenyl-cyclopropylcarbamoyl)-cyclopentylmethyl]-butyric acid tert-butyl ester; Canis lupus familiaris [Pryde 2007]
- 0.00001 mM for N-[2-benzyl-6-(4-bromophenyl)-4-oxo-5-sulfanylhexanoyl]-L-leucine (pH and temperature not specified in the publication); Homo sapiens [Poras 2017]
- 0.00001 mM for phosphoramidon (wild-type enzyme, pH and temperature not specified in the publication); Homo sapiens [Webster 2014]
- 0.00001 mM for thiorphan (below, wild-type enzyme, pH and temperature not specified in the publication); Homo sapiens [Webster 2014]
- 0.000012 mM for N-[2-(biphenyl-4-ylmethyl)-6-methyl-4-oxo-5-sulfanyloctanoyl]-L-alanine (pH and temperature not specified in the publication); Homo sapiens [Poras 2017]
- 0.000018 mM for N-(2-benzyl-4-oxo-6-phenyl-5-sulfanylhexanoyl)-L-tryptophan (pH and temperature not specified in the publication); Homo sapiens [Poras 2017]
- 0.00002 mM for (2R)-2-[[1-([(1S)-1-carboxy-2-[4-(2-methylpropyl)-1,3-oxazol-2-yl]ethyl]carbamoyl)cyclopentyl]methyl]pentanoic acid (pH and temperature not specified in the publication); Homo sapiens [Glossop 2011]
- 0.00002 mM for 2-(4-bromobenzyl)-6-[4-(butan-2-yl)phenyl]-4-oxo-5-sulfanylhexanoic acid (pH and temperature not specified in the publication); Homo sapiens [Poras 2017]
- 0.000022 mM for (2R)-2-[(1-[[(1S)-1-carboxy-2-(4-ethyl-1,3-oxazol-2-yl)ethyl]carbamoyl]cyclopentyl)methyl]pentanoic acid (pH and temperature not specified in the publication); Homo sapiens [Glossop 2011]
- 0.000022 mM for N-[2-(4-bromobenzyl)-4-oxo-5-phenyl-5-sulfanylpentanoyl]-L-alanine (pH and temperature not specified in the publication); Homo sapiens [Poras 2017]
- 0.000026 mM for 2-(biphenyl-4-ylmethyl)-6-[4-[2,3-dihydro-1H-inden-2-yl(sulfanyl)methyl]phenyl]-4-oxo-5-sulfanylhexanoic acid (pH and temperature not specified in the publication); Homo sapiens [Poras 2017]
- 0.000028 mM for (2S)-2-[[(2S)-1-[[(1S)-2-(biphenyl-4-yl)-1-carboxyethyl]amino]-5-methyl-1-oxohexan-2-yl]amino]-4-phenylbutanoic acid (non-preferred name) (pH and temperature not specified in the publication); Homo sapiens [Glossop 2011]
- 0.000029 mM for 2-(biphenyl-4-ylmethyl)-6-[4-[cyclopentyl(sulfanyl)methyl]phenyl]-4-oxo-5-sulfanylhexanoic acid (pH and temperature not specified in the publication); Homo sapiens [Poras 2017]
- 0.00003 mM for 2-([1-[(5-benzyl-1,3,4-thiadiazol-2-yl)carbamoyl]cyclopentyl]methyl)pentanoic acid (IC50: 30 nM); Canis lupus familiaris [Pryde 2006]
- 0.00003 mM for N-[2-(4-bromobenzyl)-4-oxo-6-phenyl-5-sulfanylhexanoyl]-L-tryptophan (pH and temperature not specified in the publication); Homo sapiens [Poras 2017]
- 0.000032 mM for 2-(4-bromobenzyl)-6-[4-[cyclohexyl(sulfanyl)methyl]phenyl]-4-oxo-5-sulfanylhexanoic acid (pH and temperature not specified in the publication); Homo sapiens [Poras 2017]
- 0.000036 mM for (2R)-2-(biphenyl-4-ylmethyl)-6-[4-[cyclohexyl(sulfanyl)methyl]phenyl]-4-oxo-5-sulfanylhexanoic acid (pH and temperature not specified in the publication); Homo sapiens [Poras 2017]
- 0.000036 mM for 2-(4-bromobenzyl)-6-[4-[2,3-dihydro-1H-inden-2-yl(sulfanyl)methyl]phenyl]-4-oxo-5-sulfanylhexanoic acid (pH and temperature not specified in the publication); Homo sapiens [Poras 2017]
- 0.0000369 mM for 4-methoxy-2-[1-[2-(4-methoxy-phenyl)-ethylcarbamoyl]-cyclopentylmethyl]-butyric acid tert-butyl ester; Canis lupus familiaris [Pryde 2007]
- 0.000038 mM for 2-[(1-[[5-(cyclopropylmethyl)-1,3,4-thiadiazol-2-yl]carbamoyl]cyclopentyl)methyl]pentanoic acid (IC50: 38 nM); Canis lupus familiaris [Pryde 2006]
- 0.00004 mM for N-[2-(biphenyl-4-ylmethyl)-4-oxo-5-sulfanylhexanoyl]-L-alanine (pH and temperature not specified in the publication); Homo sapiens [Poras 2017]
- 0.0000426 mM for (2S)-4-methoxy-2-([1-[(1-methyl-2-phenylethyl)carbamoyl]cyclopentyl]methyl)butanoic acid; Canis lupus familiaris [Pryde 2007]
- 0.000046 mM for 2-([1-[(5-ethyl-1,3,4-thiadiazol-2-yl)carbamoyl]cyclopentyl]methyl)-4-phenylbutanoic acid (IC50: 46 nM); Canis lupus familiaris [Pryde 2006]
- 0.000046 mM for N-[2-(biphenyl-4-ylmethyl)-4-oxo-6-phenyl-5-sulfanylhexanoyl]-L-alanine (pH and temperature not specified in the publication); Homo sapiens [Poras 2017]
- 0.000049 mM for 6-[4-[(1-benzoylpiperidin-4-yl)(sulfanyl)methyl]phenyl]-2-(4-bromobenzyl)-4-oxo-5-sulfanylhexanoic acid (pH and temperature not specified in the publication); Homo sapiens [Poras 2017]
- 0.00005 mM for 2-(4-bromobenzyl)-4-oxo-6-phenyl-5-sulfanylhexanoic acid (pH and temperature not specified in the publication); Homo sapiens [Poras 2017]
- 0.00005 mM for 4-methoxy-2-(1-phenethylcarbamoyl-cyclopentylmethyl)-butyric acid benzyl ester; Canis lupus familiaris [Pryde 2007]
- 0.000052 mM for 2-(4-bromobenzyl)-6-[4-[cyclopentyl(sulfanyl)methyl]phenyl]-4-oxo-5-sulfanylhexanoic acid (pH and temperature not specified in the publication); Homo sapiens [Poras 2017]
- 0.000054 mM for 2-(4-bromobenzyl)-4-oxo-6-[4-[piperidin-4-yl(sulfanyl)methyl]phenyl]-5-sulfanylhexanoic acid (pH and temperature not specified in the publication); Homo sapiens [Poras 2017]
- 0.000054 mM for 6-[4-[(1-benzylpiperidin-4-yl)(sulfanyl)methyl]phenyl]-2-(4-bromobenzyl)-4-oxo-5-sulfanylhexanoic acid (pH and temperature not specified in the publication); Homo sapiens [Poras 2017]
- 0.00006 mM for 2-([1-[(5-ethyl-1,3,4-thiadiazol-2-yl)carbamoyl]cyclopentyl]methyl)pentanoic acid (IC50: 60 nM); Canis lupus familiaris [Pryde 2006]
- 0.000061 mM for (2R)-6-[4-[cyclohexyl(sulfanyl)methyl]phenyl]-4-oxo-5-sulfanyl-2-[4-(thiophen-3-yl)benzyl]hexanoic acid (pH and temperature not specified in the publication); Homo sapiens [Poras 2017]
- 0.000061 mM for 2-(biphenyl-4-ylmethyl)-4-oxo-6-[4-[piperidin-4-yl(sulfanyl)methyl]phenyl]-5-sulfanylhexanoic acid (pH and temperature not specified in the publication); Homo sapiens [Poras 2017]
- 0.000075 mM for phosphoramidon (enzyme mutant G714K, pH and temperature not specified in the publication); Homo sapiens [Webster 2014]
- 0.000078 mM for N-[2-(4-bromobenzyl)-4-oxo-6-phenyl-5-sulfanylhexanoyl]-L-alanine (pH and temperature not specified in the publication); Homo sapiens [Poras 2017]
- 0.000082 mM for 2-([1-[(1-ethyl-1H-1,2,3-triazol-4-yl)carbamoyl]cyclopentyl]methyl)pentanoic acid (IC50: 82 nM); Canis lupus familiaris [Pryde 2006]
- 0.000084 mM for 2-([1-[(5-ethyl-1,3,4-thiadiazol-2-yl)carbamoyl]cyclopentyl]methyl)hexanoic acid (IC50: 84 nM); Canis lupus familiaris [Pryde 2006]
- 0.000086 mM for 2-(4-bromobenzyl)-4-oxo-5-sulfanyl-6-[4-(3-sulfanylpentan-3-yl)phenyl]hexanoic acid (pH and temperature not specified in the publication); Homo sapiens [Poras 2017]
- 0.000095 mM for 6-[4-[(1-acetylpiperidin-4-yl)(sulfanyl)methyl]phenyl]-2-(4-bromobenzyl)-4-oxo-5-sulfanylhexanoic acid (pH and temperature not specified in the publication); Homo sapiens [Poras 2017]
- 0.000095 mM for N-(2-benzyl-4-oxo-6-phenyl-5-sulfanylhexanoyl)-L-alanine (pH and temperature not specified in the publication); Homo sapiens [Poras 2017]
- 0.000096 mM for 2-([1-[(4-benzylpyridin-2-yl)carbamoyl]cyclopentyl]methyl)pentanoic acid (IC50: 96 nM); Canis lupus familiaris [Pryde 2006]
- 0.000096 mM for 2-[(1-[[2-(hydroxymethyl)-2,3-dihydro-1H-inden-2-yl]carbamoyl]cyclopentyl)methyl]pentanoic acid (IC50: 96 nM); Canis lupus familiaris [Pryde 2006]
- 0.00012 mM for 2-([1-[(5-ethyl-1,3,4-thiadiazol-2-yl)carbamoyl]cyclopentyl]methyl)-5-methylhexanoic acid (IC50: 120 nM); Canis lupus familiaris [Pryde 2006]
- 0.000124 mM for 2-[(1-[[5-(2-methylpropyl)-1,3,4-thiadiazol-2-yl]carbamoyl]cyclopentyl)methyl]pentanoic acid (IC50: 124 nM); Canis lupus familiaris [Pryde 2006]
- 0.00014 mM for 2-benzyl-4-oxo-6-phenyl-5-sulfanylhexanoic acid (pH and temperature not specified in the publication); Homo sapiens [Poras 2017]
- 0.00015 mM for 2-([1-[(4-carbamoylcyclohexyl)carbamoyl]cyclopentyl]methyl)pentanoic acid (IC50: 150 nM); Canis lupus familiaris [Pryde 2006]
- 0.000162 mM for N-[2-(4-bromobenzyl)-4-oxo-5-sulfanylhexanoyl]-L-tryptophan (pH and temperature not specified in the publication); Homo sapiens [Poras 2017]
- 0.000176 mM for 2-([1-[(5-methyl-1,3,4-thiadiazol-2-yl)carbamoyl]cyclopentyl]methyl)pentanoic acid (IC50: 176 nM); Canis lupus familiaris [Pryde 2006]
- 0.000184 mM for 2-([1-[(4-butylpyridin-2-yl)carbamoyl]cyclopentyl]methyl)pentanoic acid (IC50: 184 nM); Canis lupus familiaris [Pryde 2006]
- 0.000195 mM for 2-[(1-[[(1R,2R)-2-benzylcyclohexyl]carbamoyl]cyclopentyl)methyl]pentanoic acid (IC50: 195 nM); Canis lupus familiaris [Pryde 2006]
- 0.000213 mM for 2-[(1-[[(3R)-1-carbamoylpyrrolidin-3-yl]carbamoyl]cyclopentyl)methyl]pentanoic acid (IC50: 213 nM); Canis lupus familiaris [Pryde 2006]
- 0.000237 mM for 3-[1-[(5-ethyl-1,3,4-thiadiazol-2-yl)carbamoyl]cyclopentyl]propanoic acid (IC50: 237 nM); Canis lupus familiaris [Pryde 2006]
- 0.000252 mM for 6-(biphenyl-4-yl)-2-(4-bromobenzyl)-4-oxo-5-sulfanylhexanoic acid (pH and temperature not specified in the publication); Homo sapiens [Poras 2017]
- 0.00026 mM for 2-(4-bromobenzyl)-6-(4-bromophenyl)-4-oxo-5-sulfanylhexanoic acid (pH and temperature not specified in the publication); Homo sapiens [Poras 2017]
- 0.000283 mM for 2-([1-[(5-phenyl-1,3,4-thiadiazol-2-yl)carbamoyl]cyclopentyl]methyl)pentanoic acid (IC50: 283 nM); Canis lupus familiaris [Pryde 2006]
- 0.000297 mM for 2-[(1-[[(1R)-3-(dimethylcarbamoyl)cyclohexyl]carbamoyl]cyclopentyl)methyl]pentanoic acid (IC50: 297 nM); Canis lupus familiaris [Pryde 2006]
- 0.000313 mM for 2-([1-[(1-benzyl-6-oxo-1,6-dihydropyridin-3-yl)carbamoyl]cyclopentyl]methyl)pentanoic acid (IC50: 313 nM); Canis lupus familiaris [Pryde 2006]
- 0.000313 mM for 2-[[1-(2,3-dihydro-1H-inden-2-ylcarbamoyl)cyclopentyl]methyl]pentanoic acid (IC50: 313 nM); Canis lupus familiaris [Pryde 2006]
- 0.00037 mM for 2-[(1-[[4-(dimethylcarbamoyl)cyclohexyl]carbamoyl]cyclopentyl)methyl]pentanoic acid (IC50: 370 nM); Canis lupus familiaris [Pryde 2006]
- 0.000374 mM for 2-([1-[(6-methoxypyridazin-3-yl)carbamoyl]cyclopentyl]methyl)pentanoic acid (IC50: 374 nM); Canis lupus familiaris [Pryde 2006]
- 0.000377 mM for 2-[[1-(1,3,4-thiadiazol-2-ylcarbamoyl)cyclopentyl]methyl]pentanoic acid (IC50: 377 nM); Canis lupus familiaris [Pryde 2006]
- 0.000384 mM for 2-([1-[(1-benzyl-2-hydroxyethyl)carbamoyl]cyclopentyl]methyl)pentanoic acid (IC50: 384 nM); Canis lupus familiaris [Pryde 2006]
- 0.00045 mM for MCB3937; Homo sapiens [Oefner 2007]
- 0.00047 mM for 2-(4-bromobenzyl)-4-oxo-5-sulfanyl-6-[4-(2-sulfanylpropan-2-yl)phenyl]hexanoic acid (pH and temperature not specified in the publication); Homo sapiens [Poras 2017]
- 0.00053 mM for 2-[(1-[[(1R)-1-phenylethyl]carbamoyl]cyclopentyl)methyl]pentanoic acid (IC50: 530 nM); Canis lupus familiaris [Pryde 2006]
- 0.0006 mM for MCB4241; Homo sapiens [Oefner 2007]
- 0.0007 mM for 2-[(1-[[(5-methyl-1,3,4-thiadiazol-2-yl)methyl]carbamoyl]cyclopentyl)methyl]pentanoic acid (IC50: 700 nM); Canis lupus familiaris [Pryde 2006]
- 0.00089 mM for 2-[(1-[[(1R,2S)-2-propylcyclohexyl]carbamoyl]cyclopentyl)methyl]pentanoic acid (IC50: 890 nM); Canis lupus familiaris [Pryde 2006]
- 0.00106 mM for 2-[(1-[[(3R)-1-benzylpyrrolidin-3-yl]carbamoyl]cyclopentyl)methyl]pentanoic acid (IC50: 1060 nM); Canis lupus familiaris [Pryde 2006]
- 0.001139 mM for 2-([1-[5-(1-benzyl-6-oxo-1,6-dihydropyridin-3-yl)-1,3,4-oxadiazol-2-yl]cyclopentyl]methyl)pentanoic acid (IC50: 1139 nM); Canis lupus familiaris [Pryde 2006]
- 0.0015 mM for 2-([1-[(1,3-benzodioxol-5-ylmethyl)carbamoyl]cyclopentyl]methyl)pentanoic acid (IC50: 1500 nM); Canis lupus familiaris [Pryde 2006]
- 0.0015 mM for 2-[[1-(pyridin-2-ylcarbamoyl)cyclopentyl]methyl]pentanoic acid (IC50: 1500 nM); Canis lupus familiaris [Pryde 2006]
- 0.00165 mM for 2-(4-bromobenzyl)-6-[4-(butan-2-yl)phenyl]-1-(morpholin-4-yl)-5-sulfanylhexane-1,4-dione (pH and temperature not specified in the publication); Homo sapiens [Poras 2017]
- 0.00171 mM for 2-([1-[(3-ethylpyridin-2-yl)carbamoyl]cyclopentyl]methyl)pentanoic acid (IC50: 1710 nM); Canis lupus familiaris [Pryde 2006]
- 0.00171 mM for 2-[(1-[[1-(hydroxymethyl)cyclopentyl]carbamoyl]cyclopentyl)methyl]pentanoic acid (IC50: 1710 nM); Canis lupus familiaris [Pryde 2006]
- 0.00175 mM for 2-benzyl-6-(4-bromophenyl)-4-oxo-5-sulfanylhexanoic acid (pH and temperature not specified in the publication); Homo sapiens [Poras 2017]
- 0.0031 mM for 2-[[1-(5-benzyl-1,3,4-oxadiazol-2-yl)cyclopentyl]methyl]pentanoic acid (IC50: 3100 nM); Canis lupus familiaris [Pryde 2006]
- 0.0044 mM for phosphoramidon (enzyme mutant G399V, pH and temperature not specified in the publication); Homo sapiens [Webster 2014]
- 0.021 mM for phosphoramidon (enzyme mutant G399V/G714K, pH and temperature not specified in the publication); Homo sapiens [Webster 2014]
- 0.077 mM for thiorphan (enzyme mutant G399V/G714K, pH and temperature not specified in the publication); Homo sapiens [Webster 2014]

KM:
- Michaelis-Menten profiles and steady-state kinetic parameters for cleavage of amyloid beta peptide1-40 and off-target peptide by wild-type and mutant enzymes, overview; Homo sapiens [Webster 2014]
- 0.0004 mM for angiotensin I; Lactococcus lactis [Lian 1996]
- 0.0018 mM for Vasoactive intestinal peptide; Lactococcus lactis [Lian 1996]
- 0.0024 mM for 2-aminobenzoyl-RNFK-2,4-dinitrophenyl ester; Homo sapiens [Barros 2007]
- 0.0028 mM for 2-aminobenzoyl-RDFK-2,4-dinitrophenyl ester; Homo sapiens [Barros 2007]
- 0.0028 mM for adrenocorticotropic hormone; Lactococcus lactis [Lian 1996]
- 0.003 mM for 2-aminobenzoyl-LRFK-2,4-dinitrophenyl ester; Homo sapiens [Barros 2007]
- 0.0043 mM for 2-aminobenzoyl-REFK-2,4-dinitrophenyl ester; Homo sapiens [Barros 2007]
- 0.005 mM for bradykinin; Lactococcus lactis [Lian 1996]
- 0.0062 mM for Arg-vasopressin (wild-type enzyme, pH and temperature not specified in the publication); Homo sapiens [Webster 2014]
- 0.00654 mM for beta-endorphin; Lactococcus lactis [Lian 1996]
- 0.0074 mM for somatostatin 14 (wild-type enzyme, pH and temperature not specified in the publication); Homo sapiens [Webster 2014]
- 0.0075 mM for 2-aminobenzoyl-RPFK-2,4-dinitrophenyl ester; Homo sapiens [Barros 2007]
- 0.008 mM for Tyr-Gly-Gly-Phe-Met; Rattus norvegicus [Malfroy 1982, Welches 1993]
- 0.0081 mM for 2-aminobenzoyl-SRFK-2,4-dinitrophenyl ester; Homo sapiens [Barros 2007]
- 0.0082 mM for dynorphin A-17; Lactococcus lactis [Lian 1996]
- 0.0084 mM for 2-aminobenzoyl-RSFK-2,4-dinitrophenyl ester; Homo sapiens [Barros 2007]
- 0.0086 mM for angiotensin (wild-type enzyme, pH and temperature not specified in the publication); Homo sapiens [Webster 2014]
- 0.0089 mM for 2-aminobenzoyl-RHFK-2,4-dinitrophenyl ester; Homo sapiens [Barros 2007]
- 0.0089 mM for 2-aminobenzoyl-RRFK-2,4-dinitrophenyl ester; Homo sapiens [Barros 2007]
- 0.0093 mM for 2-aminobenzoyl-IRFK-2,4-dinitrophenyl ester; Homo sapiens [Barros 2007]
- 0.0093 mM for Neurokinin A (wild-type enzyme, pH and temperature not specified in the publication); Homo sapiens [Webster 2014]
- 0.0095 mM for 2-aminobenzoyl-TRFK-2,4-dinitrophenyl ester; Homo sapiens [Barros 2007]
- 0.0097 mM for 2-aminobenzoyl-FRFK-2,4-dinitrophenyl ester; Homo sapiens [Barros 2007]
- 0.01 mM for dynorphin A-13; Lactococcus lactis [Lian 1996]
- 0.01 mM for Substance P; Lactococcus lactis [Lian 1996]
- 0.0108 mM for 2-aminobenzoyl-RTFK-2,4-dinitrophenyl ester; Homo sapiens [Barros 2007]
- 0.0109 mM for 2-aminobenzoyl-VRFK-2,4-dinitrophenyl ester; Homo sapiens [Barros 2007]
- 0.011 mM for N-(4-carboxy-1-oxobutyl)-L-alanyl-L-alanyl-N-(4-methoxy-2-naphthalenyl)-L-phenylalaninamide (pH 6.5, 37°C, mutant NEPS546A); Homo sapiens [Sexton 2012]
- 0.0117 mM for 2-aminobenzoyl-RAFK-2,4-dinitrophenyl ester; Homo sapiens [Barros 2007]
- 0.0121 mM for 2-aminobenzoyl-RQFK-2,4-dinitrophenyl ester; Homo sapiens [Barros 2007]
- 0.013 mM for gamma-endorphin (wild-type enzyme, pH and temperature not specified in the publication); Homo sapiens [Webster 2014]
- 0.013 mM for Tyr-D-Ala-Gly-Phe-Met; Rattus norvegicus [Malfroy 1982]
- 0.014 mM for 2-aminobenzoyl-RGFK-2,4-dinitrophenyl ester; Homo sapiens [Barros 2007]
- 0.014 mM for amyloid beta peptide1-40 (mutant G399V/G714K, pH and temperature not specified in the publication); Homo sapiens [Webster 2014]
- 0.016 mM for neurotensin (wild-type enzyme, pH and temperature not specified in the publication); Homo sapiens [Webster 2014]
- 0.016 mM for Substance P (wild-type enzyme, pH and temperature not specified in the publication); Homo sapiens [Webster 2014]
- 0.0161 mM for 2-aminobenzoyl-HRFK-2,4-dinitrophenyl ester; Homo sapiens [Barros 2007]
- 0.0178 mM for 2-aminobenzoyl-DRFK-2,4-dinitrophenyl ester; Homo sapiens [Barros 2007]
- 0.018 mM for Tyr-D-Ala-Gly-Phe-Leu; Rattus norvegicus [Malfroy 1982]
- 0.019 mM for Tyr-D-Ala-Gly-Phe-Leu; Mus musculus [Malfroy 1982]
- 0.02 mM for nociceptin (wild-type enzyme, pH and temperature not specified in the publication); Homo sapiens [Webster 2014]
- 0.0214 mM for 2-aminobenzoyl-NRFK-2,4-dinitrophenyl ester; Homo sapiens [Barros 2007]
- 0.022 mM for Met-enkephalin; Homo sapiens [Welches 1993]
- 0.022 mM for neurokinin B (wild-type enzyme, pH and temperature not specified in the publication); Homo sapiens [Webster 2014]
- 0.024 mM for alpha-endorphin (wild-type enzyme, pH and temperature not specified in the publication); Homo sapiens [Webster 2014]
- 0.024 mM for GLP-1 (wild-type enzyme, pH and temperature not specified in the publication); Homo sapiens [Webster 2014]
- 0.025 mM for dynorphin A-6; Lactococcus lactis [Lian 1996]
- 0.025 mM for glucagon (wild-type enzyme, pH and temperature not specified in the publication); Homo sapiens [Webster 2014]
- 0.0259 mM for 2-aminobenzoyl-RGFK-2,4-dinitrophenyl amide; Homo sapiens [Barros 2007]
- 0.0259 mM for 2-aminobenzoyl-rSL-N-(2,4-dinitrophenyl)ethylenediamine; Homo sapiens [Barros 2007]
- 0.0273 mM for 2-aminobenzoyl-rGL-N-(2,4-dinitrophenyl)ethylenediamine; Homo sapiens [Barros 2007]
- 0.028 mM for 2-aminobenzoyl-rRL-N-(2,4-dinitrophenyl)ethylenediamine; Homo sapiens [Barros 2007]
- 0.03 mM for dansyl-Gly-Trp-Gly; Rattus norvegicus [Malfroy 1987a]
- 0.03 mM for Nalpha-benzoyl-Gly-Lys-Lys-Arg-Arg-Leu-2-naphthylamide; Bos taurus [Orlowski 1981]
- 0.031 mM for somatostatin 28 (wild-type enzyme, pH and temperature not specified in the publication); Homo sapiens [Webster 2014]
- 0.0319 mM for Substance P; Sus scrofa [Matsas 1984a, Welches 1993]
- 0.032 mM for bradykinin (wild-type enzyme, pH and temperature not specified in the publication); Homo sapiens [Webster 2014]
- 0.032 mM for Substance P; Rattus norvegicus, Sus scrofa [Stephenson 1988, Kenny 1985]
- 0.033 mM for unsulfated cholecystokinin octapeptide; Homo sapiens [Pauwels 1989]
- 0.035 mM for 2-aminobenzoyl-RRFK-2,4-dinitrophenyl amide; Homo sapiens [Barros 2007]
- 0.035 mM for dynorphin A-10; Lactococcus lactis [Lian 1996]
- 0.036 mM for angiotensin I; Homo sapiens [Welches 1993]
- 0.039 mM for Met5-enkephalin-Arg6; Sus scrofa [Kenny 1985]
- 0.039 mM for neurotensin; Homo sapiens [Welches 1993]
- 0.04 mM for dynorphin A-9; Lactococcus lactis [Lian 1996]
- 0.04 mM for Met-enkephalin; Bos taurus [Welches 1993]
- 0.0408 mM for N-2-aminobenzoyl-rGV-N-(2,4-dinitrophenyl)ethylenediamine; Homo sapiens [Barros 2007]
- 0.041 mM for dansyl-Gly-Tyr-Gly; Rattus norvegicus [Malfroy 1987a]
- 0.042 mM for amyloid beta peptide1-40 (mutant G714K, pH and temperature not specified in the publication); Homo sapiens [Webster 2014]
- 0.043 mM for succinyl-Ala-Ala-Phe-4-methylcoumarin 7-amide (enzyme from amniotic fluid); Homo sapiens [Spillantini 1990]
- 0.049 mM for gastrin G-17 (sulfated); Homo sapiens [Pauwels 1989]
- 0.05 mM for Met5-enkephalin-Arg6Phe7; Sus scrofa [Kenny 1985]
- 0.051 mM for 2-aminobenzoyl-WRFK-2,4-dinitrophenyl ester; Homo sapiens [Barros 2007]
- 0.051 mM for N-(4-carboxy-1-oxobutyl)-L-alanyl-L-alanyl-N-(4-methoxy-2-naphthalenyl)-L-phenylalaninamide (pH 6.5, 37°C, wild-type enzyme and mutant NEPF563V); Homo sapiens [Sexton 2012]
- 0.052 mM for succinyl-Ala-Ala-Phe-4-methylcoumarin 7-amide; Rattus norvegicus [Spillantini 1990]
- 0.0528 mM for 2-aminobenzoyl-KRFK-2,4-dinitrophenyl ester; Homo sapiens [Barros 2007]
- 0.053 mM for endothelin-1 (wild-type enzyme, pH and temperature not specified in the publication); Homo sapiens [Webster 2014]
- 0.054 mM for 2-aminobenzoyl-rGF-N-(2,4-dinitrophenyl)ethylenediamine; Homo sapiens [Barros 2007]
- 0.054 mM for succinyl-Ala-Ala-Phe-4-methylcoumarin 7-amide (enzyme from cerebrospinal fluid); Homo sapiens [Spillantini 1990]
- 0.055 mM for amyloid beta peptide1-40 (mutant G399V, pH and temperature not specified in the publication); Homo sapiens [Webster 2014]
- 0.057 mM for sulfated cholecystokinin octapeptide; Homo sapiens [Pauwels 1989]
- 0.058 mM for succinyl-Ala-Ala-Phe-AMC (plasma enzyme); Homo sapiens [Spillantini 1990]
- 0.0583 mM for 2-aminobenzoyl-YRFK-2,4-dinitrophenyl ester; Homo sapiens [Barros 2007]
- 0.061 mM for Tyr-D-Ala-Gly-Phe-met-NH2; Rattus norvegicus [Malfroy 1982]
- 0.062 mM for Met5-enkephalin; Sus scrofa [Kenny 1985, Turner 1985, Welches 1993]
- 0.068 mM for gastrin G-17 (unsulfated); Homo sapiens [Pauwels 1989]
- 0.0685 mM for glutaryl-Gly-Gly-Phe-2-naphthylamide; Sus scrofa [Fulcher 1983]
- 0.0687 mM for 2-aminobenzoyl-ARFK-2,4-dinitrophenyl ester; Homo sapiens [Barros 2007]
- 0.07 mM for D-Ala2-Leu5-enkephalin (enzyme from tubules); Canis lupus familiaris [Landry 1993]
- 0.072 mM for Tyr-D-Ala-Gly-Phe-met-NH2; Mus musculus [Malfroy 1982]
- 0.073 mM for N-(4-carboxy-1-oxobutyl)-L-alanyl-L-alanyl-N-(4-methoxy-2-naphthalenyl)-L-phenylalaninamide (pH 6.5, 37°C, mutant NEPS546T); Homo sapiens [Sexton 2012]
- 0.073 mM for succinyl-Ala-Ala-Phe-4-methylcoumarin 7-amide; Mus musculus [Spillantini 1990]
- 0.074 mM for Leu-enkephalin; Homo sapiens [Welches 1993]
- 0.074 mM for N-(4-carboxy-1-oxobutyl)-L-alanyl-L-alanyl-N-(4-methoxy-2-naphthalenyl)-L-phenylalaninamide (pH 6.5, 37°C, mutant NEPS546E); Homo sapiens [Sexton 2012]
- 0.076 mM for D-Ala2-Leu5-enkephalin (enzyme from glomeruli); Canis lupus familiaris [Landry 1993]
- 0.078 mM for neurotensin; Sus scrofa [Welches 1993]
- 0.08 mM for Nalpha-benzoyl-Gly-Lys-Arg-Arg-Leu-2-naphthylamide; Bos taurus [Orlowski 1981]
- 0.081 mM for N-(4-carboxy-1-oxobutyl)-L-alanyl-L-alanyl-N-(4-methoxy-2-naphthalenyl)-L-phenylalaninamide (pH 6.5, 37°C, mutant NEPF563L); Homo sapiens [Sexton 2012]
- 0.083 mM for N-(4-carboxy-1-oxobutyl)-L-alanyl-L-alanyl-N-(4-methoxy-2-naphthalenyl)-L-phenylalaninamide (pH 6.5, 37°C, mutant NEPF563I); Homo sapiens [Sexton 2012]
- 0.086 mM for Leu5-enkephalin; Sus scrofa [Kenny 1985, Turner 1985, Welches 1993]
- 0.087 mM for N-(4-carboxy-1-oxobutyl)-L-alanyl-L-alanyl-N-(4-methoxy-2-naphthalenyl)-L-phenylalaninamide (pH 6.5, 37°C, mutant NEPF563M); Homo sapiens [Sexton 2012]
- 0.088 mM for D-Ala2-Leu5-enkephalin; Sus scrofa [Kenny 1985]
- 0.09 mM for dansyl-Gly-Tyr-Gly-NH2; Rattus norvegicus [Malfroy 1987a]
- 0.092 mM for bradykinin; Rattus norvegicus, Sus scrofa [Stephenson 1988, Kenny 1985, Welches 1993]
- 0.1 mM for Met-enkephalin; Lactococcus lactis [Lian 1996]
- 0.104 mM for amyloid beta peptide1-40 (wild-type enzyme, pH and temperature not specified in the publication); Homo sapiens [Webster 2014]

References:
[Stephenson 1988] Stephenson, S.L.; Kenny, A.J. The metabolism of neuropeptides. Hydrolysis of peptides by the phosphoramidon-insensitive rat kidney enzyme endopeptidase-2 and by rat microvillar membranes (1988), Biochem. J., 255, 45-51.
[Pauwels 1989] Pauwels, S.; Najdovski, T.; Dimaline, R.; Lee, C.M.; Deschodt-Lanckman, M. Degradation of human gastrin and CCK by endopeptidase 24.11: differential behaviour of the sulphated and unsulphated peptides (1989), Biochim. Biophys. Acta, 996, 82-88.
[Malfroy 1987a] Malfroy, B.; Burnier, J. New substrates for enkephalinase (neutral endopeptidase) based on fluorescence energy transfer (1987), Biochem. Biophys. Res. Commun., 143, 58-66.
[Kenny 1985] Kenny, A.J.; Bowes, M.A.; Gee, N.S.; Matsas, R. Endopeptidase-24.11: a cell-surface enzyme for metabolizing regulatory peptides (1985), Biochem. Soc. Trans., 13, 293-295.
[Turner 1985] Turner, A.J.; Matsas, R.; Kenny, A.J. Endopeptidase-24.11 and neuropeptide metabolism (1985), Biochem. Soc. Trans., 13, 39-42.
[Matsas 1984a] Matsas, R.; Kenny, A.J.; Turner, A.J. The metabolism of neuropeptides. The hydrolysis of peptides, including enkephalins, tachykinins and their analogues, by endopeptidase-24.11 (1984), Biochem. J., 223, 433-440.
[Fulcher 1983] Fulcher, I.S.; Kenny, A.J. Proteins of the kidney microvillar membrane. The amphipathic forms of endopeptidase purified from pig kidneys (1983), Biochem. J., 211, 743-753.
[Lian 1996] Lian, W.; Wu, D.; Konings, W.N.; Mierau, I.; Hersh, L.B. Heterologous expression and characterization of recombinant Lactococcus lactis neutral endopeptidase (neprilysin) (1996), Arch. Biochem. Biophys., 333, 121-126.
[Landry 1993] Landry, C.; Santagata, P.; Bawab, W.; Fournie-Zaluski, M.C.; Roques, B.P.; Vinay, P.; Crine, P. Characterization of neutral endopeptidase 24.11 in dog glomeruli (1993), Biochem. J., 291, 773-779.
[Malfroy 1982] Malfroy, B.; Schwartz, J.C. Properties of enkephalinase from rat kidney: comparison of dipeptidyl-carboxypeptidase and endopeptidase activities (1982), Biochem. Biophys. Res. Commun., 106, 276-285.
[Orlowski 1981] Orlowski, M.; Wilk, S. Purification and specificity of a membrane-bound metalloendopeptidase from bovine pituitaries (1981), Biochemistry, 20, 4942-4950.
[Welches 1993] Welches, W.R.; Broshihan, K.B.; Ferrario, C.M. A comparison of the properties and enzymatic activities of three angiotensin processing enzymes: angiotensin converting enzyme, prolyl endopeptidase and neutral endopeptidase 24.11 (1993), Life Sci., 52, 1461-1480.
[Spillantini 1990] Spillantini, M.G.; Sicuteri, F.; Salmon, S.; Malfroy, B. Characterization of endopeptidase 3.4.24.11 ( enkephalinase ) activity in human plasma and cerebrospinal fluid (1990), Biochem. Pharmacol., 39, 1353-1356.
[Pryde 2006] Pryde, D.C.; Maw, G.N.; Planken, S.; Platts, M.Y.; Sanderson, V.; Corless, M.; Stobie, A.; Barber, C.G.; Russell, R.; Foster, L.; Barker, L.; Wayman, C.; Van Der Graaf, P.; Stacey, P.; Morren, D.; Kohl, C.; Beaumont, K.; Coggon, S.; Tute, M. Novel selective inhibitors of neutral endopeptidase for the treatment of female sexual arousal disorder. Synthesis and activity of functionalized glutaramides (2006), J. Med. Chem., 49, 4409-4424.
[Skidgel 2004] Skidgel, R.A.; Erdoes, E.G. Angiotensin converting enzyme (ACE) and neprilysin hydrolyze neuropeptides: a brief history, the beginning and follow-ups to early studies (2004), Peptides, 25, 521-525.
[Oefner 2007] Oefner, C.; Pierau, S.; Schulz, H.; Dale, G.E. Structural studies of a bifunctional inhibitor of neprilysin and DPP-IV (2007), Acta Crystallogr. Sect. D, 63, 975-981.
[Barros 2007] Barros, N.M.; Campos, M.; Bersanetti, P.A.; Oliveira, V.; Juliano, M.A.; Boileau, G.; Juliano, L.; Carmona, A.K. Neprilysin carboxydipeptidase specificity studies and improvement in its detection with fluorescence energy transfer peptides (2007), Biol. Chem., 388, 447-455.
[Pryde 2007] Pryde, D.C.; Cook, A.S.; Burring, D.J.; Jones, L.H.; Foll, S.; Platts, M.Y.; Sanderson, V.; Corless, M.; Stobie, A.;Middleton, D.S.; Foster, L.; Barker, L.; Van Der Graaf, P.; Stacey, P.; Kohl, C.; Coggon, S.; Beaumont, K. Novel selective inhibitors of neutral endopeptidase for the treatment of female sexual arousal disorder (2007), Bioorg. Med. Chem., 15, 142-159.
[Moro 2007] Moro, C.; Klimcakova, E.; Lafontan, M.; Berlan, M.; Galitzky, J. Phosphodiesterase-5A and neutral endopeptidase activities in human adipocytes do not control atrial natriuretic peptide-mediated lipolysis (2007), Br. J. Pharmacol., 152, 1102-1110.
[Daily 2006] Daily, A.; Nath, A.; Hersh, L.B. Tat peptides inhibit neprilysin (2006), J. NeuroVirol., 12, 153-160.
[Zaheer-ul-Haq 2009] Zaheer-ul-Haq, M.S.; Iqbal, S. Receptor-based 3D-QSAR study for recognizing true binding mode of mercaptoacyldipeptides at the active site of neutral endopeptidase (2009), Med. Chem., 5, 50-65.
[Glossop 2011] Glossop, M.S.; Bazin, R.J.; Dack, K.N.; Fox, D.N.; MacDonald, G.A.; Mills, M.; Owen, D.R.; Phillips, C.; Reeves, K.A.; Ringer, T.J.; Strang, R.S.; Watson, C.A. Synthesis and evaluation of heteroarylalanine diacids as potent and selective neutral endopeptidase inhibitors (2011), Bioorg. Med. Chem. Lett., 21, 3404-3406.
[Sexton 2012] Sexton, T.; Hitchcook, L.J.; Rodgers, D.W.; Bradley, L.H.; Hersh, L.B. Active site mutations change the cleavage specificity of neprilysin (2012), PLoS ONE, 7, e32343.
[Morisaki 2013] Morisaki, N.; Ohuchi, A.; Moriwaki, S. The role of neprilysin in regulating the hair cycle (2013), PLoS ONE, 8, e55947.
[Webster 2014] Webster, C.I.; Burrell, M.; Olsson, L.L.; Fowler, S.B.; Digby, S.; Sandercock, A.; Snijder, A.; Tebbe, J.; Haupts, U.; Grudzinska, J.; Jermutus, L.; Andersson, C. Engineering neprilysin activity and specificity to create a novel therapeutic for Alzheimers disease (2014), PLoS ONE, 9, e104001.
[Poras 2017] Poras, H.; Patouret, R.; Leiris, S.; Ouimet, T.; Fournie-Zaluski, M.C.; Roques, B.P. Substituted alpha-mercaptoketones, new types of specific neprilysin inhibitors (2017), Bioorg. Med. Chem. Lett., 27, 3883-3890 .
[Ul-Haq 2016] Ul-Haq, Z.; Usmani, S.; Iqbal, S.; Zia, S.R. In silico based investigation of dynamic variations in neprilysin (NEP and NEP2) proteins for extracting the point of specificity (2016), Mol. Biosyst., 12, 1024-1036 .